MNXR135802: fatty-acid-CoA thioesterase (hexadecenoate)

Reaction: hexadecenoyl-CoA + H2O = CoA + hexadecenoate
Not balanced or not checked.
Compounds:
- hexadecenoyl-CoA (MNXM56353; chebi:24549)
- H2O (WATER; mnx:WATER), H2O, charge 0, SMILES [H]O[H]
- CoA (MNXM727276; chebi:57287), C21H32N7O16P3S, charge -4, SMILES CC(C)(COP(=O)([O-])OP(=O)([O-])OC[C@H]1O[C@@H](N2C=NC3=C2N=CN=C3N)[C@H](O)[C@@H]1OP(=O)([O-])[O-])[C@@H](O)C(=O)NCCC(=O)NCCS
- hexadecenoate (MNXM900; seedM:cpd15237)

The same reaction in each source database:
- ModelSEED rxn08443 (fatty-acid-CoA thioesterase (hexadecenoate); FACOAE161): H2O + Hexadecenoyl-CoA = CoA + 2 H+ + hexadecenoate
